Candidate Homo sapiens genes, from OCR of the figure and alias matching: IRF4, CD86, CD28

Caption: The significance of CD86 expression in the survival of myeloma cells. In a significant proportion of cases of multiple myeloma, the expression of CD86, along with CD28, has been observed on the surface of malignant plasma cells. They enhance myeloma cell survival via activation of the NF‐kB signaling pathway and play a role in increasing the expression of surface integrin (e.g., ITGβ1‐CD29). Moreover, the impact of these molecules extends to the myeloma microenvironment, where they regulate T cells through the release of soluble CD86 (sCD86), reducing their anti‐tumor and increasing their tumor‐promoting effects. VLA‐4, very late activation antigen 4; IRF4, interferon regulatory factor 4; sCD86, soluble isoform of CD86
Paper: CD86, the double agent: Significance of CD86 expression in B‐cell malignancies. Gábor Barna, et al. Int J Cancer. 2025 Jul 10;157(9). PMC12407040, F4
Pathway figure: Significance of CD86 expression in the survival of myeloma cells
